niguldipine
Homo sapiens, Comparative Toxicogenomics Database, MeSH C054074

Niguldipine binds to protein:
- ADRA1A (PMID 8183249)

Niguldipine results in decreased activity of protein:
- KCNH2 (PMID 28551711)
